Causal activity model. Organism: Mus musculus.

1. activity of Htra4 [PMID 26353049]
   occurs in: coronary artery [PMID 26353049]

2. activity of Htra4 [PMID 26353049]
   occurs in: placenta [PMID 26353049]

Gene products: Htra4

Model: Htra4 mouse PMID:26353049